INS (insulin)
Signalling relations curated in SPIKE. Organism: Homo sapiens.

Member of: insulin:insulin receptor (complex)
Upstream: SNCA activates (+) INS. Extracted automatically from Kegg XML filespath:hsa05020
Upstream: INSR regulates (effect not stated) INS. Extracted automatically from Kegg XML filespath:hsa05010
Upstream: INSM1 inhibits (-) INS by transcription regulation [Wang 2008, PMID 18417529]
Downstream: INS activates (+) INSR by physical interaction. Extracted automatically from Kegg XML filespath:hsa05050 [Lerner-Marmarosh 2005, PMID 15870194]
Interacts with: CCN3 (IP) [PMID 16189514]; TXNDC17 (IP) [PMID 16189514]; INS [PMID 8844841]; INS [PMID 8844841]; LRP2 (IP) [PMID 16713569]; HLA-DQB1 (IP) [PMID 16189514]; SYTL4 (IP) [PMID 16189514]